ACADSB (Homo sapiens): relations recorded in Comparative Toxicogenomics Database
Pathway Commons computed the links between genes from records about chemicals. Many just mean that two genes share a chemical or a treatment in the cited papers.

ACADSB has its expression controlled by IL1B [PMID 32613381]; INS [PMID 32613381]; NOG [PMID 27188386]; TGFB1 [PMID 30165855]; TNF [PMID 32613381].
ACADSB is affected by 17beta-estradiol [PMID 30165855]; 17beta-hydroxy-17-methylestra-4,9,11-trien-3-one [PMID 17152098]; 2,3,7,8-tetrachlorodibenzodioxine [PMID 18796159, 20106945, 21215274, 21632981]; 2-palmitoylglycerol [PMID 37199045]; Bisphenol B [PMID 34186270]; Glucose [PMID 32613381]; N(alpha)-methyl-L-tryptophan [PMID 31054353]; Rosiglitazone [PMID 32613381]; Sodium oleate [PMID 32613381]; Zinc deficiency [PMID 18356318]; aflatoxin B1 [PMID 27153756, 30157460]; all-trans-retinoic acid [PMID 33167477]; aristolochic acid A [PMID 33212167]; belinostat [PMID 26272509]; benzo[a]pyrene [PMID 15034205, 16545412, 19770486, 22228805, 27901495, 32234424 and 1 more]; bisphenol A [PMID 30903817, 31601247, 32145629, 37567409]; calcitriol [PMID 26485663]; chenodeoxycholic acid [PMID 27174168]; clorgyline [PMID 19691856]; copper(II) sulfate [PMID 19549813]; cyclosporin A [PMID 19770486, 20106945, 25562108]; dorsomorphin [PMID 27188386]; entinostat [PMID 26272509, 27188386]; ethyl methanesulfonate [PMID 23649840]; hexadecanoic acid [PMID 32613381].
ACADSB is affected by indirubin [PMID 15056799]; ivermectin [PMID 32959892]; methyl methanesulfonate [PMID 23649840]; methylmercury chloride [PMID 28001369]; p-chloromercuribenzoic acid [PMID 27188386]; paracetamol [PMID 25704631, 29067470]; perfluorononanoic acid [PMID 32588087]; perfluorooctanoic acid [PMID 26879310]; phenylmercury acetate [PMID 26272509, 27188386]; potassium chromate [PMID 22714537]; quercetin [PMID 21632981]; trichostatin A [PMID 28542535]; triclosan [PMID 30510588]; valproic acid [PMID 23179753, 29154799, 29501571].